Relations of Homo sapiens ALDH3A2 in HumanCyc, through Pathway Commons
The pairs below are inferred automatically from reactions and complexes. Any citations are for those, not for the pair itself.

ALDH3A2 catalyses a step that follows the step catalysed by ALKBH1; ALKBH3; ALKBH4; ALKBH5; ALKBH7; DERA; HACL1 [PMID 9133646, 9166898, 9662422, 10468558, 11306053, 11341778 and 6 more].
ALDH3A2 catalyses a step that precedes the step catalysed by ACSM1 [PMID 9662422, 11470804]; SLC27A2 [PMID 1591235, 8144536, 8528251, 9133646, 9662422, 9784915 and 10 more].